TRIM proteins in hepatocellular carcinoma
TRIM proteins in hepatocellular carcinoma. Kan Lu, et al. J Biomed Sci. 2022;29:69. PMC9469581, F5

Signaling pathways that regulated by TRIM proteins. TRIM proteins affect multiple signaling cascades, including TGF-β pathway, cell cycle pathway, AKT/mTOR pathway, Wnt/β-catenin pathway, MAPK pathway, IFN/STAT pathway, and RA pathway. They mediate ubiquitin degradation of key proteins in pathways to activate or inactivate these signaling pathways

Candidate Homo sapiens genes, from OCR of the figure and alias matching: TRIM7, TRIM28, TRIM31, TRIM24, TRIM33, TRIM71, PML, TP53, TRIM52, TRIM32, TRIM44, TRIM59, TRIM65, TRIM66, ARC, TRIM37, SMAD3, SMAD2, SMAD4, BAX, PTEN, TSC2, SRC, TRIM25
Candidate Mus musculus genes, from OCR of the figure and alias matching: Trim7, Trim28, Trim31, Trim24, Trim33, Trim71, Pml, Cdk2, Trim52, Trim32, Trim44, Trim59, Trim65, Cdk6, Cdk4, di, Trim66, Arc, Trim37, Smad3, Smad2, Smad4, Bax, Pten, Tsc2, Src, Trim25, Ifna
